# D(1A) dopamine receptor (DRD1, UniProt P21728)

Organism: Homo sapiens

## Function
This is one of the five types (D1 to D5) of receptors for dopamine. The activity of this receptor is mediated by G proteins which activate adenylyl cyclase

## Transport
Dopamine: Extracellular Space => Cytosol; transporter in Cell Membrane

## Reactions it takes part in
D(1A) dopamine receptor + Guanosine triphosphate => Guanosine diphosphate + D(1A) dopamine receptor + Guanine nucleotide-binding protein alpha + Guanine nucleotide-binding protein gamma-beta; catalysed by Guanine nucleotide-binding protein alpha-beta-gamma